Curated chemical-gene interactions, Comparative Toxicogenomics Database
Organism: Drosophila melanogaster

Interactions in context:
- the compound inhibits the reaction [SODH2 gene mutant form results in increased abundance of Sorbitol] (PMID 32367058)

Effects on cell and tissue processes:
- the compound inhibits the reaction [SODH1 gene mutant form affects locomotory behavior], in Neurons (PMID 32367058)
- the compound inhibits the reaction [SODH2 gene mutant form affects locomotory behavior], in Neurons (PMID 32367058)
- the compound inhibits the reaction [SODH2 gene mutant form results in decreased synapse assembly involved in innervation], in Photoreceptor Cells, Invertebrate, Synapses (PMID 32367058)

Compound: ranirestat (MeSH C115070)
